Pathway figure: NFKB signaling pathways in osteoclast lineage cells
Paper: Anti-cancer IAP antagonists promote bone metastasis: a cautionary tale. Chang Yang, et al. J Bone Miner Metab. ;31(5):496-506. PMC3962044, Fig. 1
Automatic matches of the figure's words to Homo sapiens gene names (unchecked): TRAF6, TRAF3, TRAF2, TAB2, TAB3, RELB

Caption: NF-κB signaling pathways in osteoclast lineage cells. a In basal conditions, IκBα sequesters p65 and p50 in the cytosol, keeping the classical NF-κB pathway off. TRAFs 2 and 3 bring NIK and cIAP1/2 together, causing ubiquitination and degradation of NIK, preventing activation of the alternative NF-κB pathway. b Both pathways are activated by RANKL. In the classical NF-κB pathway, adaptor proteins TRAF2/5/6 support the activation of TAK1 and IKKβ, leading to proteosomal degradation of IκBa. Released p65/p50 dimers then move into the nucleus, where p65 regulates the transcription of target genes. In the alternative NF-κB pathway, TRAF3 is degraded by cIAP1/2 uibiquitination after it binds RANK. The stabilized NIK leads to partial degradation of p100. Without sequestration by the IκB domain in p100, p52/RelB dimers translocate to the nucleus, marking the activation of the alternative pathway
